MNXR118778: ginsenosidase type IV

Reaction: (20S)-ginsenoside Rg1 + H2O = D-glucose + (20S)-ginsenoside F1
Mass and charge balanced.
Compounds:
- (20S)-ginsenoside Rg1 (MNXM105363; chebi:67987), C42H72O14, charge 0, SMILES CC(C)=CCC[C@](C)(O[C@@H]1O[C@H](CO)[C@@H](O)[C@H](O)[C@H]1O)[C@H]1CC[C@]2(C)[C@@H]1[C@H](O)C[C@@H]1[C@@]3(C)CC[C@H](O)C(C)(C)[C@@H]3[C@@H](O[C@@H]3O[C@H](CO)[C@@H](O)[C@H](O)[C@H]3O)C[C@]12C
- H2O (WATER; mnx:WATER), H2O, charge 0, SMILES [H]O[H]
- D-glucose (MNXM1364061; chebi:4167), C6H12O6, charge 0, SMILES OC[C@H]1OC(O)[C@H](O)[C@@H](O)[C@@H]1O
- (20S)-ginsenoside F1 (MNXM728152; chebi:77150), C36H62O9, charge 0, SMILES CC(C)=CCC[C@](C)(O[C@@H]1O[C@H](CO)[C@@H](O)[C@H](O)[C@H]1O)[C@H]1CC[C@]2(C)[C@@H]1[C@H](O)C[C@@H]1[C@@]3(C)CC[C@H](O)C(C)(C)[C@@H]3[C@@H](O)C[C@]12C
EC numbers: 3.2.1.194 (ginsenosidase type IV)

The same reaction in each source database:
- MetaCyc RXN-14582: ginsenoside Rg1 + H2O = ginsenoside F1 + D-glucopyranose
- Rhea 40771: (20S)-ginsenoside Rg1 + H2O = (20S)-ginsenoside F1 + D-glucose
- ModelSEED rxn46119: H2O + Sanchinoside C1 = D-Glucose + Ginsenoside F1
